iDPM21RW: Model of Dolosigranulum pigrum 83VPs KB5 (BioModels MODEL2012220003): Reactions with no subsystem (part 6 of 7)
Organism: Dolosigranulum pigrum
1032 reactions and 418 genes.

716. GTP cyclohydrolase I, EC 3.5.4.16
   GTP + H2O => 2-Amino-4-hydroxy-6-(erythro-1,2,3-trihydroxypropyl)dihydropteridine triphosphate + Formate + H+  (cytosol)
   Genes: WP_077863105.1

717. GTP amine hydrolysis (spontaneous)
   GTP + H+ + H2O => Ammonium + XTP  (cytosol)
   Genes: none (spontaneous)

718. Guanine reversible transport via proton symport
   Guanine [extracellular space] + H+ [extracellular space] => Guanine [cytosol] + H+ [cytosol]
   Genes: WP_111973950.1

719. H2O transport via diffusion
   H2O [extracellular space] <=> H2O [cytosol]
   Genes: none (spontaneous)

720. H2O transport via diffusion (extracellular to periplasm)
   H2O [extracellular space] <=> H2O [periplasm]
   Genes: none (spontaneous)

721. H2O transport via diffusion (periplasm)
   H2O [periplasm] <=> H2O [cytosol]
   Genes: none (spontaneous)

722. 3-hydroxyacyl-CoA dehydrogenase (3-oxooctadecanoyl-CoA), peroxisomal, EC 1.1.1.35
   3-Oxooctadecanoyl-CoA + H+ + NADH <=> (S)-3-Hydroxyoctadecanoyl-CoA + NAD+  (cytosol)

723. Bicarbonate transport via diffusion (extracellular to periplasm)
   Bicarbonate [extracellular space] <=> Bicarbonate [periplasm]

724. Bicarbonate transport via ABC system (periplasm)
   ATP [cytosol] + H2O [cytosol] + Bicarbonate [periplasm] => ADP [cytosol] + H+ [cytosol] + Bicarbonate [cytosol] + Phosphate [cytosol]
   Genes: WP_143333865.1

725. Mercury (Hg+2) transport via diffusion (extracellular to periplasm)
   Hg2+ [extracellular space] <=> Hg2+ [periplasm]

726. Mercury transport
   Hg2+ [extracellular space] <=> Hg2+ [cytosol]
   Genes: WP_111948866.1

727. Mercury (Hg+2) ABC transporter (periplasm)
   ATP [cytosol] + H2O [cytosol] + Hg2+ [cytosol] => ADP [cytosol] + H+ [cytosol] + Phosphate [cytosol] + Hg2+ [periplasm]
   Genes: WP_077316326.1

728. L-histidine transport via ABC system, EC 3.6.3.21
   ATP [cytosol] + H2O [cytosol] + L-Histidine [extracellular space] => ADP [cytosol] + H+ [cytosol] + L-Histidine [cytosol] + Phosphate [cytosol]
   Genes: WP_143333308.1

729. L-histidine reversible transport via proton symport (periplasm)
   H+ [periplasm] + L-Histidine [periplasm] <=> H+ [cytosol] + L-Histidine [cytosol]

730. L-Histidine:tRNA(His) ligase (AMP-forming), EC 6.1.1.21
   TRNA(His) + ATP + L-Histidine => L-Histidyl-tRNA(His) + AMP + Diphosphate  (cytosol)
   Genes: WP_004636287.1

731. L-histidine transport via ABC system (periplasm), EC 3.6.3.21
   ATP [cytosol] + H2O [cytosol] + L-Histidine [periplasm] => ADP [cytosol] + H+ [cytosol] + L-Histidine [cytosol] + Phosphate [cytosol]
   Genes: WP_143333308.1 or WP_143333763.1

732. 4-hydroxyphenylacetate transport via diffusion (extracellular to periplasm)
   4-Hydroxyphenylacetate [extracellular space] <=> 4-Hydroxyphenylacetate [periplasm]

733. 4 hydroxyphenylacetate transport in via proton symport periplasm
   H+ [periplasm] + 4-Hydroxyphenylacetate [periplasm] => H+ [cytosol] + 4-Hydroxyphenylacetate [cytosol]
   Genes: WP_142970825.1

734. Hypoxanthine reversible transport via proton symport
   H+ [extracellular space] + Hypoxanthine [extracellular space] => H+ [cytosol] + Hypoxanthine [cytosol]
   Genes: WP_111973950.1

735. Isobutyryl-CoA mutase, EC 5.4.99.13
   Butanoyl-CoA <=> Isobutyryl-CoA  (cytosol)

736. L-isoleucine transport via ABC system
   ATP [cytosol] + H2O [cytosol] + L-Isoleucine [extracellular space] => ADP [cytosol] + H+ [cytosol] + L-Isoleucine [cytosol] + Phosphate [cytosol]
   Genes: WP_143333308.1

737. L isoleucine reversible transport via proton symport
   H+ [extracellular space] + L-Isoleucine [extracellular space] <=> H+ [cytosol] + L-Isoleucine [cytosol]
   Genes: WP_111951034.1 or WP_143333350.1 or WP_143333670.1

738. L-isoleucine reversible transport via proton symport (periplasm)
   H+ [periplasm] + L-Isoleucine [periplasm] <=> H+ [cytosol] + L-Isoleucine [cytosol]

739. L-Phenylalanine:tRNA(Ala) ligase (AMP-forming), EC 6.1.1.5
   TRNA(Ile) + ATP + L-Isoleucine => L-Isoleucyl-tRNA(Ile) + AMP + Diphosphate  (cytosol)
   Genes: WP_005881028.1

740. L-isoleucine transport via ABC system (periplasm)
   ATP [cytosol] + H2O [cytosol] + L-Isoleucine [periplasm] => ADP [cytosol] + H+ [cytosol] + L-Isoleucine [cytosol] + Phosphate [cytosol]
   Genes: WP_143333308.1

741. Inositol transport in via ABC transport
   ATP [cytosol] + H2O [cytosol] + Myo-Inositol [extracellular space] => ADP [cytosol] + H+ [cytosol] + Myo-Inositol [cytosol] + Phosphate [cytosol]
   Genes: WP_143333161.1

742. KDO(2)-lipid IV A transport via ABC system (periplasm)
   ATP [cytosol] + H2O [cytosol] + KDO(2)-lipid IV(A) [cytosol] => ADP [cytosol] + H+ [cytosol] + Phosphate [cytosol] + KDO(2)-lipid IV(A) [periplasm]
   Genes: WP_143333084.1 or WP_143333430.1

743. KDO(2)-lipid IV A transport via ABC system (periplasm to extracellular)
   ATP [cytosol] + H2O [cytosol] + KDO(2)-lipid IV(A) [periplasm] => ADP [cytosol] + H+ [cytosol] + Phosphate [cytosol] + KDO(2)-lipid IV(A) [extracellular space]
   Genes: WP_112779321.1

744. 3-deoxy-manno-octulosonate-8-phosphatase, EC 3.1.3.45
   H2O + 3-Deoxy-D-manno-octulosonate 8-phosphate => 3-Deoxy-D-manno-2-octulosonate + Phosphate  (cytosol)

745. KDOCT
   CTP + 3-Deoxy-D-manno-2-octulosonate => CMP-3-deoxy-D-manno-octulosonate + Diphosphate  (cytosol)

746. Lactose transport via PEP:Pyr PTS
   Phosphoenolpyruvate [cytosol] + Lactose [extracellular space] => Pyruvate [cytosol] + Lactose-6-phosphate [cytosol]
   Genes: WP_111952051.1 and WP_143333594.1

747. 6-phospho-beta-galactosidase
   H2O + Lactose-6-phosphate => D-Glucose + D-Galactose 6-phosphate  (cytosol)
   Genes: WP_143333593.1

748. Galactose-6-phosphate isomerase
   D-Galactose 6-phosphate <=> D-Tagatose 6-phosphate  (cytosol)
   Genes: WP_004635680.1 and WP_077862776.1

749. B-galactosidase, EC 3.2.1.108, 3.2.1.23
   H2O + Lactose => D-Galactose + D-Glucose  (periplasm)

750. D-galactose transport via ABC system (periplasm), EC 3.6.3.17
   ATP [cytosol] + H2O [cytosol] + D-Galactose [periplasm] => ADP [cytosol] + D-Galactose [cytosol] + H+ [cytosol] + Phosphate [cytosol]
   Genes: WP_081476658.1 or WP_143333881.1

751. Lactose transport via ABC system (import)
   ATP [cytosol] + H2O [cytosol] + Lactose [extracellular space] => ADP [cytosol] + H+ [cytosol] + Lactose [cytosol] + Phosphate [cytosol]
   Genes: WP_004636554.1 or WP_111949118.1 or (WP_111949118.1 and WP_143333162.1)

752. B-galactosidase, EC 3.2.1.108, 3.2.1.23
   H2O + Lactose => D-Galactose + D-Glucose  (cytosol)
   Genes: WP_143333139.1

753. Lactose transport via proton symport (periplasm)
   H+ [periplasm] + Lactose [periplasm] <=> H+ [cytosol] + Lactose [cytosol]

754. Cysteate transport via ABC system
   ATP [cytosol] + H2O [cytosol] + L-Cysteate [extracellular space] => ADP [cytosol] + H+ [cytosol] + Phosphate [cytosol] + L-Cysteate [cytosol]
   Genes: WP_143333059.1 and WP_143333865.1

755. L-leucine transport via ABC system
   ATP [cytosol] + H2O [cytosol] + L-Leucine [extracellular space] => ADP [cytosol] + H+ [cytosol] + L-Leucine [cytosol] + Phosphate [cytosol]
   Genes: WP_143333308.1

756. L leucine reversible transport via proton symport
   H+ [extracellular space] + L-Leucine [extracellular space] <=> H+ [cytosol] + L-Leucine [cytosol]
   Genes: WP_111951034.1 or WP_143333350.1 or WP_143333670.1

757. L-leucine reversible transport via proton symport (periplasm)
   H+ [periplasm] + L-Leucine [periplasm] <=> H+ [cytosol] + L-Leucine [cytosol]

758. L-Leucine:tRNA(Leu) ligase (AMP-forming), EC 6.1.1.4
   TRNA(Leu) + ATP + L-Leucine => L-Leucyl-tRNA(Leu) + AMP + Diphosphate  (cytosol)
   Genes: WP_015375656.1

759. L-leucine transport via ABC system (periplasm)
   ATP [cytosol] + H2O [cytosol] + L-Leucine [periplasm] => ADP [cytosol] + H+ [cytosol] + L-Leucine [cytosol] + Phosphate [cytosol]
   Genes: WP_143333308.1

760. Laminarinase (extracellular)
   14 H2O + Laminarin (n=30 repeat units, beta -1,3 glc) => 15 Laminaribiose  (extracellular space)
   Genes: WP_143333171.1

761. L-lysine transport via ABC system, EC 3.6.3.21
   ATP [cytosol] + H2O [cytosol] + L-Lysine [extracellular space] => ADP [cytosol] + H+ [cytosol] + L-Lysine [cytosol] + Phosphate [cytosol]
   Genes: WP_143333308.1

762. L-lysine:tRNALys ligase (AMP-forming), EC 6.1.1.6
   TRNA(Lys) + ATP + L-Lysine => L-Lysine-tRNA (Lys) + AMP + Diphosphate  (cytosol)
   Genes: WP_004635421.1

763. L-lysine transport via diffusion (extracellular to periplasm)
   L-Lysine [extracellular space] <=> L-Lysine [periplasm]

764. L-lysine transport via ABC system (periplasm), EC 3.6.3.21
   ATP [cytosol] + H2O [cytosol] + L-Lysine [periplasm] => ADP [cytosol] + H+ [cytosol] + L-Lysine [cytosol] + Phosphate [cytosol]
   Genes: WP_143333308.1 or WP_143333763.1

765. Malonyl-ACP decarboxylase, EC 2.3.1.-, 4.1.1.87
   H+ + Malonyl-[acyl-carrier protein] => Acetyl-ACP + CO2  (cytosol)
   Genes: WP_143333037.1

766. MALTHPabc
   ATP [cytosol] + H2O [cytosol] + Maltoheptaose [extracellular space] => ADP [cytosol] + H+ [cytosol] + Maltoheptaose [cytosol] + Phosphate [cytosol]
   Genes: WP_077862858.1 and WP_111950235.1

767. Maltodextrin glucosidase (maltoheptaose), EC 3.2.1.20
   H2O + Maltoheptaose => D-Glucose + Maltohexaose  (cytosol)
   Genes: WP_143333789.1 or WP_143333885.1

768. Maltohexaose transport via ABC system
   ATP [cytosol] + H2O [cytosol] + Maltohexaose [extracellular space] => ADP [cytosol] + H+ [cytosol] + Maltohexaose [cytosol] + Phosphate [cytosol]
   Genes: WP_111950235.1

769. Maltohexaose transport via diffusion (extracellular to periplasm) irreversible
   Maltohexaose [extracellular space] => Maltohexaose [periplasm]

770. Maltohexaose transport via ABC system (periplasm)
   ATP [cytosol] + H2O [cytosol] + Maltohexaose [periplasm] => ADP [cytosol] + H+ [cytosol] + Maltohexaose [cytosol] + Phosphate [cytosol]
   Genes: WP_111950235.1

771. Maltopentaose transport via ABC system
   ATP [cytosol] + H2O [cytosol] + Maltopentaose [extracellular space] => ADP [cytosol] + H+ [cytosol] + Maltopentaose [cytosol] + Phosphate [cytosol]
   Genes: WP_111950235.1

772. Maltotetraose transport via ABC system, EC 3.6.3.-
   ATP [cytosol] + H2O [cytosol] + Maltotetraose [extracellular space] => ADP [cytosol] + H+ [cytosol] + Maltotetraose [cytosol] + Phosphate [cytosol]
   Genes: WP_111950235.1

773. Mannobiose transport via ABC transporter
   ATP [cytosol] + H2O [cytosol] + Mannobiose (beta-1,4) [extracellular space] => ADP [cytosol] + H+ [cytosol] + Phosphate [cytosol] + Mannobiose (beta-1,4) [cytosol]
   Genes: WP_143333326.1

774. Mannase
   H2O + Mannobiose (beta-1,4) => 2 D-Mannose  (cytosol)

775. 2-O-alpha-mannosyl-D-glycerate transport via diffusion (extracellular to periplasm)
   2(alpha-D-Mannosyl)-D-glycerate [extracellular space] <=> 2(alpha-D-Mannosyl)-D-glycerate [periplasm]

776. 2-O-alpha-mannosyl-D-glycerate transport via PEP:Pyr PTS (periplasm)
   Phosphoenolpyruvate [cytosol] + 2(alpha-D-Mannosyl)-D-glycerate [periplasm] => 2(alpha-D-Mannosyl-6-phosphate)-D-glycerate [cytosol] + Pyruvate [cytosol]
   Genes: WP_143333596.1

777. 2-O-alpha-mannosyl-6-phosphate-D-glycerate hydrolase, EC 3.2.1.170
   H2O + 2(alpha-D-Mannosyl-6-phosphate)-D-glycerate => (R)-Glycerate + D-Mannose 6-phosphate  (cytosol)
   Genes: WP_143333623.1

778. Mannose 6-phosphate phosphatase
   H2O + D-Mannose 6-phosphate => D-Mannose + Phosphate  (cytosol)
   Genes: WP_143333133.1 or WP_143333631.1

779. D-mannose transport via PEP:Pyr PTS
   Phosphoenolpyruvate [cytosol] + D-Mannose [extracellular space] => D-Mannose 6-phosphate [cytosol] + Pyruvate [cytosol]
   Genes: (WP_004635730.1 and WP_143333576.1) or (WP_004635090.1 and WP_077863152.1 and WP_111949770.1)

780. D-mannose transport via diffusion (extracellular to periplasm)
   D-Mannose [extracellular space] <=> D-Mannose [periplasm]

781. D-mannose transport via PEP:Pyr PTS (periplasm)
   Phosphoenolpyruvate [cytosol] + D-Mannose [periplasm] => D-Mannose 6-phosphate [cytosol] + Pyruvate [cytosol]
   Genes: (WP_004635090.1 and WP_111949770.1) or (WP_004635090.1 and WP_077863152.1 and WP_111949770.1)

782. Murein D,D-carboxypeptidase (murein5p3p) (periplasm), EC 3.4.16.4
   H2O + Two linked disacharide pentapeptide and tripeptide murein units (uncrosslinked, middle of chain) => D-Alanine + Two linked disacharide tetrapeptide and tripeptide murein units (uncrosslinked, middle of chain)  (extracellular space)
   Genes: WP_143333099.1

783. 2C-methyl-D-erythritol 2,4 cyclodiphosphate dehydratase
   2-C-methyl-D-erythritol 2,4-cyclodiphosphate + H+ => 1-hydroxy-2-methyl-2-(E)-butenyl 4-diphosphate + H2O  (cytosol)

784. 1-hydroxy-2-methyl-2-(E)-butenyl 4-diphosphate reductase (dmpp), EC 1.17.1.2
   H+ + 1-hydroxy-2-methyl-2-(E)-butenyl 4-diphosphate + NADH => Dimethylallyl diphosphate + H2O + NAD+  (cytosol)
   Genes: WP_077862587.1

785. delta2-isopentenyl-diphosphate:tRNA isopentenyltransferase
   tRNA for tRNA containing 6-isopentenyladenosine + Dimethylallyl diphosphate <=> tRNA containing 6-isopentenyladenosine + Diphosphate  (cytosol)
   Genes: WP_005605304.1

786. 1-hydroxy-2-methyl-2-(E)-butenyl 4-diphosphate reductase (ipdp), EC 1.17.1.2
   H+ + 1-hydroxy-2-methyl-2-(E)-butenyl 4-diphosphate + NADH => H2O + Isopentenyl diphosphate + NAD+  (cytosol)
   Genes: WP_077862587.1

787. Undecaprenyl-diphosphate synthase
   Isopentenyl diphosphate + All trans Decaprenyl diphosphate => Diphosphate + Undecaprenyl diphosphate  (cytosol)
   Genes: WP_143333400.1

788. (2E,6E)-farnesyl-diphosphate:isopentenyl-diphosphate farnesyltranstransferase (adding 4 isopentenyl units)
   Farnesyl diphosphate + 4 Isopentenyl diphosphate <=> All-trans-Heptaprenyl diphosphate + 4 Diphosphate  (cytosol)
   Genes: WP_004635080.1

789. Trans-hexaprenyltranstransferase, EC 2.5.1.-
   All trans Hexaprenyl diphosphate + Isopentenyl diphosphate => Diphosphate + All-trans-Heptaprenyl diphosphate  (cytosol)
   Genes: WP_143333481.1 or WP_004636040.1

790. Trans pentaprenyltranstransferase, EC 2.5.1.-
   All trans Pentaprenyl diphosphate + Isopentenyl diphosphate => Diphosphate + All trans Hexaprenyl diphosphate  (cytosol)
   Genes: WP_004636040.1

791. Geranylgeranyltranstransferase, EC 2.5.1.81
   Geranylgeranyl diphosphate + Isopentenyl diphosphate => All trans Pentaprenyl diphosphate + Diphosphate  (cytosol)
   Genes: WP_004636040.1

792. Farnesyltranstransferase, EC 2.5.1.29
   Isopentenyl diphosphate + Farnesyl diphosphate => Geranylgeranyl diphosphate + Diphosphate  (cytosol)
   Genes: WP_004636040.1

793. L-methionine transport via ABC system
   ATP [cytosol] + H2O [cytosol] + L-Methionine [extracellular space] => ADP [cytosol] + H+ [cytosol] + L-Methionine [cytosol] + Phosphate [cytosol]
   Genes: WP_143333308.1 or (WP_112788542.1 and WP_112789262.1) or (WP_004634770.1 and WP_112789741.1 and WP_143333092.1)

794. L methionine S oxide transport via ABC system
   ATP [cytosol] + H2O [cytosol] + L Methionine S oxide [extracellular space] => ADP [cytosol] + H+ [cytosol] + Phosphate [cytosol] + L Methionine S oxide [cytosol]
   Genes: WP_143333308.1 or (WP_004634770.1 and WP_112789741.1 and WP_143333092.1)

795. L methionine R oxide transport via ABC system
   ATP [cytosol] + H2O [cytosol] + L methionine R oxide [extracellular space] => ADP [cytosol] + H+ [cytosol] + Phosphate [cytosol] + L methionine R oxide [cytosol]
   Genes: WP_143333308.1 or (WP_004634770.1 and WP_112789741.1 and WP_143333092.1)

796. L-methionine transport via diffusion (extracellular to periplasm)
   L-Methionine [extracellular space] <=> L-Methionine [periplasm]

797. L-methionine transport via ABC system (periplasm)
   ATP [cytosol] + H2O [cytosol] + L-Methionine [periplasm] => ADP [cytosol] + H+ [cytosol] + L-Methionine [cytosol] + Phosphate [cytosol]
   Genes: (WP_004635134.1 and WP_112789262.1) or (WP_112788542.1 and WP_112789262.1)

798. Magnesium (Mg+2) transport via diffusion (extracellular to periplasm)
   Magnesium [extracellular space] <=> Magnesium [periplasm]

799. Magnesium (Mg+2) ABC transporter (ubtake, periplasm), EC 3.6.3.2
   ATP [cytosol] + H2O [cytosol] + Magnesium [periplasm] => ADP [cytosol] + H+ [cytosol] + Magnesium [cytosol] + Phosphate [cytosol]
   Genes: WP_004635554.1 or WP_077863229.1

800. Magnesium transport in/out via permease (no H+)
   Magnesium [extracellular space] => Magnesium [cytosol]
   Genes: WP_143333526.1

801. Manganese transport via ABC system, EC 3.6.3.35
   ATP [cytosol] + H2O [cytosol] + Mn2+ [extracellular space] => ADP [cytosol] + H+ [cytosol] + Mn2+ [cytosol] + Phosphate [cytosol]
   Genes: WP_143333148.1 or WP_143333338.1 or (WP_004635459.1 and WP_077862980.1 and WP_111974315.1 and WP_143333795.1)

802. Mannitol transport via PEP:Pyr PTS
   Phosphoenolpyruvate [cytosol] + D-Mannitol [extracellular space] => D-Mannitol 1-phosphate [cytosol] + Pyruvate [cytosol]
   Genes: WP_112788905.1 or (WP_004636547.1 and WP_112788905.1) or (WP_004635730.1 and WP_112788905.1 and WP_143333576.1)

803. Mannitol transport via diffusion (extracellular to periplasm)
   D-Mannitol [extracellular space] <=> D-Mannitol [periplasm]

804. Mannitol transport via PEP:Pyr PTS (periplasm)
   Phosphoenolpyruvate [cytosol] + D-Mannitol [periplasm] => D-Mannitol 1-phosphate [cytosol] + Pyruvate [cytosol]
   Genes: WP_112788905.1

805. Manganese (Mn2+) transport via diffusion (extracellular to periplasm)
   Mn2+ [extracellular space] <=> Mn2+ [periplasm]

806. Manganese (Mn2+) transport in via proton symport (periplasm)
   H+ [periplasm] + Mn2+ [periplasm] => H+ [cytosol] + Mn2+ [cytosol]
   Genes: WP_111949090.1

807. Manganese Mn2 transport via ABC system periplasm, EC 3.6.3.35
   ATP [cytosol] + H2O [cytosol] + Mn2+ [periplasm] => ADP [cytosol] + H+ [cytosol] + Mn2+ [cytosol] + Phosphate [cytosol]
   Genes: WP_004635550.1

808. Murein polymerizing transglycosylase
   2 Undecaprenyl-diphospho-N-acetylmuramoyl-(N-acetylglucosamine)-L-ala-D-glu-meso-2,6-diaminopimeloyl-D-ala-D-ala => 2 H+ + Two linked disacharide pentapeptide murein units (uncrosslinked, middle of chain) + 2 Undecaprenyl diphosphate  (extracellular space)
   Genes: WP_143333476.1

809. Murein crosslinking transpeptidase 1A:(A2pm->D-ala) (periplasm)
   Two linked disacharide pentapeptide murein units (uncrosslinked, middle of chain) => D-Alanine + Two disacharide linked murein units, pentapeptide crosslinked tetrapeptide (A2pm->D-ala) (middle of chain)  (extracellular space)
   Genes: WP_143333476.1

810. Murein D,D-carboxypeptidase (murein5px4p) (periplasm), EC 3.4.16.4
   H2O + Two disacharide linked murein units, pentapeptide crosslinked tetrapeptide (A2pm->D-ala) (middle of chain) => D-Alanine + Two disacharide linked murein units, tetrapeptide corsslinked tetrapeptide (A2pm->D-ala) (middle of chain)  (extracellular space)
   Genes: WP_143333099.1

811. Murein crosslinking transpeptidase 1B:(A2pm->A2pm) (periplasm)
   Two linked disacharide pentapeptide murein units (uncrosslinked, middle of chain) => D-Alanyl-D-alanine + Two disacharide linked murein units, pentapeptide corsslinked tripeptide (A2pm->A2pm) (middle of chain)  (extracellular space)
   Genes: WP_143333476.1

812. Murein D,D-carboxypeptidase (murein5p5p) (periplasm), EC 3.4.16.4
   H2O + Two linked disacharide pentapeptide murein units (uncrosslinked, middle of chain) => D-Alanine + Two linked disacharide pentapeptide and tetrapeptide murein units (uncrosslinked, middle of chain)  (extracellular space)
   Genes: WP_143333099.1

813. Murein D,D-carboxypeptidase (murein5p4p) (periplasm), EC 3.4.16.4
   H2O + Two linked disacharide pentapeptide and tetrapeptide murein units (uncrosslinked, middle of chain) => D-Alanine + Two linked disacharide tetrapeptide murein units (uncrosslinked, middle of chain)  (extracellular space)
   Genes: WP_143333099.1

814. Murein polymerizing transglycosylase 2 (three linked units)
   Two linked disacharide pentapeptide murein units (uncrosslinked, middle of chain) + Undecaprenyl-diphospho-N-acetylmuramoyl-(N-acetylglucosamine)-L-ala-D-glu-meso-2,6-diaminopimeloyl-D-ala-D-ala => H+ + Three linked disacharide pentapeptide murein units (uncrosslinked, middle of chain) + Undecaprenyl diphosphate  (extracellular space)
   Genes: WP_143333476.1

815. Murein crosslinking transpeptidase 1A:(A2pm->D-ala) (periplasm)
   Three linked disacharide pentapeptide murein units (uncrosslinked, middle of chain) => 2 D-Alanine + Three disacharide linked murein units (pentapeptide crosslinked tetrapeptide (A2pm->D-ala) tetrapeptide corsslinked tetrapeptide (A2pm->D-ala)) (middle of chain)  (extracellular space)
   Genes: WP_143333476.1

816. Murein D,D-carboxypeptidase (murein5px4px4p) (periplasm), EC 3.4.16.4
   H2O + Three disacharide linked murein units (pentapeptide crosslinked tetrapeptide (A2pm->D-ala) tetrapeptide corsslinked tetrapeptide (A2pm->D-ala)) (middle of chain) => D-Alanine + Three disacharide linked murein units (tetrapeptide crosslinked tetrapeptide (A2pm->D-ala) & tetrapeptide corsslinked tetrapeptide (A2pm->D-ala)) (middle of chain)  (extracellular space)
   Genes: WP_143333099.1

817. Methanesulfonate transport via ABC system
   ATP [cytosol] + H2O [cytosol] + Methanesulfonate [extracellular space] => ADP [cytosol] + H+ [cytosol] + Methanesulfonate [cytosol] + Phosphate [cytosol]
   Genes: WP_143333059.1 and WP_143333865.1

818. Nitrious oxide transport via diffusion (extracellular to periplasm)
   Nitrous oxide [extracellular space] <=> Nitrous oxide [periplasm]

819. Nitrious oxide transport (diffusion)
   Nitrous oxide [periplasm] <=> Nitrous oxide [cytosol]
   Genes: none (spontaneous)

820. Nitrous oxide reductase (nadh), EC 1.7.99.6
   H+ + Nitrous oxide + NADH => H2O + NAD+ + Nitrogen  (cytosol)

821. Sodium transport out via ABC system, EC 3.6.3.15, 3.6.3.7
   ATP [cytosol] + H2O [cytosol] + Sodium [cytosol] => ADP [cytosol] + H+ [cytosol] + Phosphate [cytosol] + Sodium [extracellular space]
   Genes: WP_143333061.1

822. NADH dehydrogenase (ubiquinone-8 )
   H+ + NADH + Ubiquinone-8 => NAD+ + Ubiquinol-8  (cytosol)
   Genes: WP_143333519.1

823. NADH dehydrogenase (ubiquinone-8 & 3.5 protons), EC 1.6.5.3
   4.5 H+ [cytosol] + NADH [cytosol] + Ubiquinone-8 [cytosol] => NAD+ [cytosol] + Ubiquinol-8 [cytosol] + 3.5 H+ [extracellular space]
   Genes: WP_143333519.1

824. NADH dehydrogenase
   3 H+ [cytosol] + NADH [cytosol] + Ubiquinone [cytosol] => NAD+ [cytosol] + 2 H+ [extracellular space] + Ubiquinol [cytosol]
   Genes: WP_143333519.1

825. NAD kinase  GTP, EC 2.7.1.23
   GTP + NAD+ => GDP + H+ + NADP+  (cytosol)
   Genes: WP_004636716.1

826. NAD kinase  dTTP, EC 2.7.1.23
   DTTP + NAD+ => DTDP + H+ + NADP+  (cytosol)
   Genes: WP_004636716.1

827. NADPH Quinone Reductase (Ubiquinone-8)
   H+ + NADPH + Ubiquinone-8 => NADP+ + Ubiquinol-8  (cytosol)
   Genes: WP_143333093.1

828. Sodium proton antiporter  HNA is 11
   Sodium [cytosol] + H+ [extracellular space] => H+ [cytosol] + Sodium [extracellular space]
   Genes: WP_004635894.1 or WP_111950269.1 or WP_143333519.1 or (WP_143333519.1 and WP_143333520.1)

829. Ammonia reversible transport
   Ammonium [extracellular space] <=> Ammonium [cytosol]
   Genes: none (spontaneous)

830. Ammonia transport via diffusion (extracellular to periplasm)
   Ammonium [extracellular space] <=> Ammonium [periplasm]
   Genes: none (spontaneous)

831. Ammonia reversible transport (periplasm)
   Ammonium [periplasm] <=> Ammonium [cytosol]
   Genes: none (spontaneous)

832. Nickel transport via ABC system, EC 3.6.3.24
   ATP [cytosol] + H2O [cytosol] + Nickel [extracellular space] => ADP [cytosol] + H+ [cytosol] + Nickel [cytosol] + Phosphate [cytosol]
   Genes: WP_111973975.1 or WP_112789262.1 or WP_143333294.1

833. NMN permease
   NMN [extracellular space] => NMN [cytosol]

834. Nicotinamide-nucleotide amidase, EC 3.5.1.42
   H2O + NMN <=> Ammonium + Nicotinate D-ribonucleotide  (cytosol)

835. NCTPPRT
   Nicotinate D-ribonucleotide + Diphosphate <=> H+ + Nicotinate + 5-Phospho-alpha-D-ribose 1-diphosphate  (cytosol)
   Genes: WP_143333663.1

836. Nicotinic acid 6 Hydroxylase
   Nicotinate + 0.5 O2 => 6-Hydroxynicotinate  (cytosol)

837. Nicotinic acid mononucleotide pyrophosphorylase, EC 6.3.4.21
   ATP + H2O + Nicotinate + 5-Phospho-alpha-D-ribose 1-diphosphate => ADP + Nicotinate D-ribonucleotide + Phosphate + Diphosphate  (cytosol)
   Genes: WP_143333663.1

838. Phosphoribosylpyrophosphate synthetase, EC 2.7.6.1
   ATP + Alpha-D-Ribose 5-phosphate <=> AMP + H+ + 5-Phospho-alpha-D-ribose 1-diphosphate  (cytosol)
   Genes: WP_004634608.1

839. Nitrate transport via diffusion (extracellular to periplasm)
   Nitrate [extracellular space] <=> Nitrate [periplasm]

840. Nitrate transport via ABC system (periplasm), EC 3.6.3.26
   ATP [cytosol] + H2O [cytosol] + Nitrate [periplasm] => ADP [cytosol] + H+ [cytosol] + Nitrate [cytosol] + Phosphate [cytosol]
   Genes: WP_143333865.1

841. Naphthoate synthase, EC 4.1.3.36
   O-Succinylbenzoyl-CoA => CoA + 1,4-Dihydroxy-2-naphthoate  (cytosol)

842. 1,4-dihydroxy-2-naphthoate octaprenyltransferase
   1,4-Dihydroxy-2-naphthoate + All-trans-Octaprenyl diphosphate => 2-Demethylmenaquinone 8 + CO2 + H+ + Diphosphate  (cytosol)

843. 5'-nucleotidase (dIMP)
   DIMP + H2O => Deoxyinosine + Phosphate  (cytosol)
   Genes: WP_112788087.1

844. Nitrite Reductase (Ubiquinole-8, periplasm)
   3 Ubiquinol-8 [cytosol] + 2 H+ [periplasm] + Nitrite [periplasm] => 3 Ubiquinone-8 [cytosol] + 2 H2O [periplasm] + Ammonium [periplasm]

845. O2 transport  diffusion
   O2 [extracellular space] <=> O2 [cytosol]
   Genes: none (spontaneous)

846. O2 transport via diffusion (periplasm)
   O2 [periplasm] <=> O2 [cytosol]
   Genes: none (spontaneous)

847. 2-oxoisovalerate dehydrogenase (acylating; 4-methyl-2-oxopentaoate), EC 1.2.1.25, 1.2.1.-
   4-Methyl-2-oxopentanoate + CoA + NAD+ => CO2 + NADH + Isovaleryl-CoA  (cytosol)
   Genes: WP_143333137.1

848. 2-oxoisovalerate dehydrogenase (acylating; 3-methyl-2-oxobutanoate), EC 1.2.1.25
   3-Methyl-2-oxobutanoate + CoA + NAD+ => CO2 + NADH + Isobutyryl-CoA  (cytosol)
   Genes: WP_143333137.1

849. 2-oxoisovalerate dehydrogenase (acylating; 3-methyl-2-oxopentanoate), EC 1.2.1.25, 1.2.1.-
   (S)-3-Methyl-2-oxopentanoate + CoA + NAD+ => CO2 + NADH + 2-Methylbutanoyl-CoA  (cytosol)
   Genes: WP_143333137.1

850. Ornithine transport via ABC system, EC 3.6.3.21
   ATP [cytosol] + H2O [cytosol] + Ornithine [extracellular space] => ADP [cytosol] + H+ [cytosol] + Ornithine [cytosol] + Phosphate [cytosol]
   Genes: WP_143333308.1 or WP_143333763.1

851. PABB, EC 2.6.1.85
   Chorismate + Ammonium => 4-amino-4-deoxychorismate + H2O  (cytosol)

852. Phenylacetic acid transport via outer membrane porin
   Phenylacetic acid [extracellular space] <=> Phenylacetic acid [periplasm]

853. Phenylacetic acid transport via sodium symport MSF
   Sodium [periplasm] + Phenylacetic acid [periplasm] <=> Sodium [cytosol] + Phenylacetic acid [cytosol]

854. PACt2r
   H+ [extracellular space] + Phenylacetic acid [extracellular space] <=> H+ [cytosol] + Phenylacetic acid [cytosol]

855. Phosphoenolpyruvate transport via diffusion extracellular to periplasm
   Phosphoenolpyruvate [extracellular space] <=> Phosphoenolpyruvate [periplasm]

856. Cellobiose transport via PEP:Pyr PTS
   Phosphoenolpyruvate [periplasm] + Cellobiose [extracellular space] => Pyruvate [periplasm] + 6pgg c [cytosol]
   Genes: WP_111949914.1

857. PGM_1
   3-Phospho-D-glycerate <=> D-Glycerate 2-phosphate  (cytosol)
   Genes: WP_111949258.1

858. Protoheme transport via ABC system (periplasm), EC 3.6.3.41
   ATP [cytosol] + H2O [cytosol] + Protoheme [cytosol] => ADP [cytosol] + H+ [cytosol] + Phosphate [cytosol] + Protoheme [periplasm]

859. Protoheme transport irreversible out via diffusion (periplasm to extracellular)
   Protoheme [periplasm] => Protoheme [extracellular space]

860. Phosphate transport in/out via three Na+ symporter
   3 Sodium [extracellular space] + Phosphate [extracellular space] => 3 Sodium [cytosol] + Phosphate [cytosol]
   Genes: WP_143333072.1

861. Phosphate transport in via three Na+ symporter (periplasm)
   3 Sodium [periplasm] + Phosphate [periplasm] => 3 Sodium [cytosol] + Phosphate [cytosol]

862. Inorganic diphosphatase, EC 3.6.1.1
   H2O + Diphosphate => H+ + 2 Phosphate  (cytosol)
   Genes: WP_004636050.1 or WP_111950429.1

863. Propionate kinase, EC 2.7.2.15
   ADP + Propanoyl phosphate <=> ATP + Propionate (n-C3:0)  (cytosol)
   Genes: WP_077862727.1

864. Acetate-CoA ligase (ADP-forming), EC 6.2.1.13
   ATP + CoA + Propionate (n-C3:0) => ADP + Phosphate + Propanoyl-CoA  (cytosol)

865. Phosphopentomutase, EC 5.4.2.7, 5.4.2.-, 5.4.2.2
   Alpha-D-Ribose 1-phosphate <=> Alpha-D-Ribose 5-phosphate  (cytosol)
   Genes: WP_143333559.1

866. Ribose 5-phosphate phosphatase
   H2O + Alpha-D-Ribose 5-phosphate => Phosphate + D-Ribose  (cytosol)
   Genes: WP_143333133.1

867. Ribokinase, EC 2.7.1.15
   ATP + D-Ribose => ADP + H+ + Alpha-D-Ribose 5-phosphate  (cytosol)
   Genes: WP_112778836.1 or WP_143333585.1

868. Ribose-5-phosphate isomerase, EC 5.3.1.6
   Alpha-D-Ribose 5-phosphate <=> D-Ribulose 5-phosphate  (cytosol)
   Genes: WP_112786831.1

869. ADP-ribose diphosphatase, EC 3.6.1.13
   ADP-Ribose + H2O <=> 2 H+ + Alpha-D-Ribose 5-phosphate + AMP  (cytosol)
   Genes: WP_004635828.1

870. Pseudouridylate synthase
   Uracil + Alpha-D-Ribose 5-phosphate + 2 H+ <=> Pseudouridine 5 phosphate + H2O  (cytosol)
   Genes: WP_004635649.1

871. YUMP synthetase
   Alpha-D-Ribose 5-phosphate + Uracil <=> H2O + Pseudouridine 5 phosphate  (cytosol)
   Genes: WP_004634988.1 and WP_016182998.1 and WP_004636387.1 and WP_004635775.1

872. D ribose transport out via ABC system
   ATP [cytosol] + H2O [cytosol] + D-Ribose [cytosol] => ADP [cytosol] + H+ [cytosol] + Phosphate [cytosol] + D-Ribose [extracellular space]
   Genes: WP_143333881.1

873. D-ribose transport via ABC system, EC 3.6.3.17
   ATP [cytosol] + H2O [cytosol] + D-Ribose [extracellular space] => ADP [cytosol] + H+ [cytosol] + Phosphate [cytosol] + D-Ribose [cytosol]
   Genes: WP_081476658.1 or WP_143333881.1 or (WP_077862858.1 and WP_111950235.1) or (WP_143333451.1 and WP_143333881.1)